Aggressive behavior enabled by vrk2 Drer
Organism: Danio rerio
Type: Gene Ontology causal activity model
Gene products: vrk2

Activities:
1. activity of vrk2 [mutant phenotype: PMID 35094457]
   is causally upstream of or within aggressive behavior [mutant phenotype: PMID 35094457]
2. activity of vrk2 [mutant phenotype: PMID 35094457]
   is causally upstream of or within social behavior [mutant phenotype: PMID 35094457]